Immunodeficiency-centromeric instability-facial anomalies syndrome
KEGG disease H02308
Category: Immune system disease

Immunodeficiency, centromeric instability and facial dysmorphism (ICF syndrome) is a genetically heterogeneous autosomal recessive disorder. It is characterized by recurrent and often fatal respiratory and gastrointestinal infections as a consequence of hypogammaglobulinemia in the presence of B cells. Nearly all patients also present with distinct facial anomalies. Centromeric instability is the cytogenetic hallmark of ICF syndrome. Mutations in the DNA methyltransferase 3B (DNMT3B) gene account for about 50% of ICF cases, while about 30% of cases have mutations in the ZBTB24 gene. Recently, it has been reported that mutations in CDCA7 and HELLS cause ICF syndrome.

Genes
* (ICF1) DNMT3B (DNA methyltransferase 3 beta)
* (ICF2) ZBTB24 (zinc finger and BTB domain containing 24)
* (ICF3) CDCA7 (cell division cycle associated 7)
* (ICF4) HELLS (helicase, lymphoid specific)

Networks
* Chromosome cohesion and segregation (nt06512)

Classification
* Human diseases in ICD-11 classification > 04 Diseases of the immune system > Primary immunodeficiencies > 4A01  Primary immunodeficiencies due to disorders of adaptive immunity
* Pathway-based classification of diseases > Cellular process > nt06512  Chromosome cohesion and segregation

Cross-references
* ICD-11: 4A01.00
* MeSH: C537362
* OMIM: 242860 614069 616910 616911

References
* Hagleitner MM et al. Clinical spectrum of immunodeficiency, centromeric instability and facial dysmorphism (ICF syndrome). J Med Genet 45:93-9 (2008) doi:10.1136/jmg.2007.053397
* Jiang YL et al. DNMT3B mutations and DNA methylation defect define two types of ICF syndrome. Hum Mutat 25:56-63 (2005) PMID:15580563 [DNMT3B]
* Chouery E et al. A novel deletion in ZBTB24 in a Lebanese family with immunodeficiency, centromeric instability, and facial anomalies syndrome type 2. Clin Genet 82:489-93 (2012) PMID:21906047 [ZBTB24]
* Thijssen PE et al. Mutations in CDCA7 and HELLS cause immunodeficiency-centromeric instability-facial anomalies syndrome. Nat Commun 6:7870 (2015) PMID:26216346 [CDCA7 HELLS]
